# D-Glucaro-1,4-lactone
KEGG compound C21095

Properties:
  Formula: C6H8O7
  Exact mass: 192.0270
  Mol weight: 192.12

Reactions:
  D-Glucaro-1,4-lactone <=> 5-Dehydro-4-deoxy-D-glucarate (R11083, EC 5.5.1.27)

Cross-references:
  CAS: 5027-63-4
  PubChem: 310920476
